Impaired insulin signaling
Key event 2144, AOP-Wiki

Level of organisation: Cellular
Upstream events: Increase, Mitochondrial dysfunction; Increase, Oxidative Stress
Downstream events: Increase, Insulin resistance

Part of:
- ERa inactivation alters mitochondrial functions and insulin signalling in skeletal muscle and leads to insulin resistance and metabolic syndrome (AOP 497, as key event)